# Panobinostat
KEGG drug group DG01403

Class:
  Antineoplastic
  DG03133  Histone deacetylase inhibitor
  Metabolizing enzyme substrate
  DG01633  CYP3A/CYP3A4 substrate
  DG02913  CYP3A4 substrate
  Metabolizing enzyme inhibitor
  DG01645  CYP2D6 inhibitor

Members:
  D10319  Panobinostat (USAN/INN)
  D10019  Panobinostat lactate (JAN)

Comment:
  ATC code: L01XH03
